Sauraur_010100008700 regulon
Staphylococcus aureus subsp. aureus USA300_TCH1516, Abasy Atlas

Targets (74):
- USA300HOU_0175, capsular polysaccharide biosynthesis protein Cap5M
- Sauraur_010100009981, capsular polysaccharide biosynthesis protein CapE
- USA300HOU_0177, capsular polysaccharide biosynthesis protein Cap5O
- USA300HOU_0176, capsular polysaccharide biosynthesis protein Cap5N
- USA300HOU_0171, capsular polysaccharide biosynthesis protein Cap5I
- USA300HOU_0170, capsular polysaccharide biosynthesis protein Cap5H
- Sauraur_010100009986, capsular polysaccharide biosynthesis protein Cap5F
- USA300HOU_0172, capsular polysaccharide biosynthesis protein Cap5J
- Sauraur_010100008705, sensor histidine kinase SaeS
- Sauraur_010100004132, alpha-hemolysin
- USA300HOU_0164, capsular polysaccharide biosynthesis protein Cap5B
- USA300HOU_0821, extracellular matrix protein-binding protein
- splB (USA300HOU_1805), serine protease SplB
- Sauraur_010100006421, capsular polysaccharide biosynthesis protein Cap5M
- USA300HOU_1094, fibrinogen-binding protein
- Sauraur_010100006761, coagulase precursor
- splD (USA300HOU_1803), serine protease SplD
- USA300HOU_0435, superantigen-like protein
- USA300HOU_0436, hypothetical protein
- Sauraur_010100009961, capsular polysaccharide synthesis enzyme CapB
- Sauraur_010100009966, capsular polysaccharide biosynthesis protein Cap5C
- USA300HOU_0173, capsular polysaccharide synthesis protein Cap5K
- USA300HOU_2013, leukocidin subunit
- USA300HOU_2402, gamma-hemolysin component A
- Sauraur_010100004467, accessory gene regulator protein A
- Sauraur_010100001863, map protein, programmed frameshift
- Sauraur_010100006416, capsular polysaccharide biosynthesis protein Cap5L
- Sauraur_010100006431, capsular polysaccharide biosynthesis protein Cap5O
- Sauraur_010100006436, capsular polysaccharide biosynthesis protein Cap5P
- USA300HOU_0731, hypothetical protein
- Sauraur_010100004157, fibrinogen-binding protein
- Sauraur_010100008700, response regulator SaeR
- USA300HOU_0167, capsular polysaccharide biosynthesis protein Cap5E
- Sauraur_010100009991, capsular polysaccharide biosynthesis protein Cap5G
- USA300HOU_0165, capsular polysaccharide biosynthesis protein Cap5C
- splE (USA300HOU_1802), serine protease SplE
- Sauraur_010100009996, capsular polysaccharide biosynthesis protein Cap5H
- sbi (USA300HOU_2401), immunoglobulin G-binding protein SBI
- Sauraur_010100004162, hypothetical protein
- splC (USA300HOU_1804), serine protease SplC
- USA300HOU_0823, micrococcal nuclease
- Sauraur_010100011257, possible leukocidin subunit
- Sauraur_010100008690, hypothetical lipoprotein
- USA300HOU_2490, fibronectin-binding protein B
- USA300HOU_2491, fibronectin-binding protein A
- USA300HOU_0168, capsular polysaccharide biosynthesis protein Cap5F
- USA300HOU_0178, capsular polysaccharide biosynthesis protein Cap5P
- Sauraur_010100009335, peptidase S1 and S6 chymotrypsin/Hap
- USA300HOU_1099, alpha-hemolysin
- Sauraur_010100008695, hypothetical membrane protein
- USA300HOU_1095, fibrinogen-binding protein
- USA300HOU_1942, cell surface protein MapW2
- USA300HOU_2035, accessory gene regulator protein A
- USA300HOU_1090, hypothetical protein
- Sauraur_010100010001, capsular polysaccharide biosynthesis protein Cap5I
- Sauraur_010100004782, gamma hemolysin component C
- Sauraur_010100009956, capsular polysaccharide biosynthesis protein Cap5A
- Sauraur_010100001858, beta-hemolysin
- Sauraur_010100005172, staphylococcal exotoxin
- Sauraur_010100009340, S1B family serine protease SplC
- USA300HOU_0163, capsular polysaccharide biosynthesis protein Cap5A
- USA300HOU_2011, leukocidin subunit
- splF (USA300HOU_1801), serine protease SplF
- Sauraur_010100004187, hypothetical protein
- Sauraur_010100006998, extracellular matrix protein-binding protein
- Sauraur_010100006426, capsular polysaccharide biosynthesis protein Cap5N
- USA300HOU_0730, hypothetical protein
- Sauraur_010100004772, gamma-hemolysin component A
- USA300HOU_0728, sensor histidine kinase SaeS
- USA300HOU_0729, response regulator SaeR
- USA300HOU_2405, gamma hemolysin component B
- USA300HOU_2404, gamma hemolysin component C
- Sauraur_010100004757, immunoglobulin G-binding protein SBI
- USA300HOU_0174, capsular polysaccharide biosynthesis protein Cap5L
